The network of reactions that potentially participate in Cho synthesis in flowering plants
Radiotracer and Computer Modeling Evidence that Phospho-Base Methylation Is the Main Route of Choline Synthesis in Tobacco. Scott D. McNeil, et al. Plant Physiol. 2000 May;123(1):371-380. PMC59011, F1

The network of reactions that potentially participate in Cho synthesis in flowering plants. Note that P-bases are converted to Ptd-bases via cytidyldiphospho-base intermediates, which have been omitted for simplicity. Enzymes mediating the free base and P-base methylations are cytosolic (; ); those mediating Ptd-base methylations are microsomal (). The two-step chloroplastic pathway leading to GlyBet is also shown; this step is only present in certain species (e.g. Chenopodiaceae) and is absent from wild-type tobacco. Bet ald, Betaine aldehyde.
